Pathway figure: MdFRK2-mediated sugar metabolism accelerates cellulose accumulation in apple and poplar
Paper: MdFRK2-mediated sugar metabolism accelerates cellulose accumulation in apple and poplar. Jing Su, et al. Biotechnol Biofuels. 2021;14:137. PMC8204578, F9

Caption: Proposed model of MdFRK2-regulated cellulose synthesis in apple and poplar. In stems, a direct metabolic pathway for the biosynthesis of cellulose is through the increased cleavage of Suc into UDPG via increased SUSY activity, which is an alternative pathway for UDPG production from Suc via NINV. One observation of this study is that overexpression of MdFRK2 resulted in increased cellulose content by shifting F6P or G6P towards UDPG formation. With increased FRK activity increases the sink strength overall so there is more carbohydrate available to fuel increased cambial activity and that resulted in more secondary phloem. Blue boxes indicate a reduction in soluble sugar concentrations. Yellow boxes indicate increases in soluble sugar or hexose phosphate concentrations, enzyme activity or relative mRNA expression of genes. White boxes, no change in relative mRNA expression of genes that are involved in the biosynthesis of lignin (PAL1, and C4H1). Purple boxes indicate the relative mRNA expression of MdFRK2
